prochloraz
Danio rerio, Comparative Toxicogenomics Database, MeSH C045362

Prochloraz results in increased expression of mRNA:
- cyp11a1.1, cyp17a1, cyp19a1a, fshr, gnrhr1, gnrhr2, gnrhr4, hmgcrb, hsd17b1, hsd3b1, lhcgr, star (PMID 21158436)
- igfbp1b (PMID 32553615)

Prochloraz results in decreased expression of mRNA:
- crhb, crhbp, cyp11c1, cyp19a1b, pomca, tshba (PMID 21158436)
- hmgcra (PMID 32553615)

Interactions in context:
- prochloraz inhibits the reaction [[6-fluorotestosterone co-treated with Norgestrel] binds to and results in increased activity of AR protein] (PMID 33049310)
- [prochloraz results in decreased expression of CRHB mRNA] which results in decreased abundance of Estradiol (PMID 21158436)
- prochloraz binds to and results in increased activity of ESR2B protein (PMID 33049310)

Effects on cell and tissue processes:
- prochloraz affects blood coagulation, in Embryonic Structures, Blood (PMID 24992288)
